MNXR205614: reaction in the MetaNetX namespace

Reaction: S-adenosyl-L-homocysteine (MNXM1102167) + Vanillylmandelic acid (MNXM730642) = S-adenosyl-L-methionine (MNXM1363767) + (R)-3,4-dihydroxymandelate (MNXM3473)
Mass and charge balanced.
Compounds:
- S-adenosyl-L-homocysteine (MNXM1102167; chebi:57856), C14H20N6O5S, charge 0, SMILES NC1=NC=NC2=C1N=CN2[C@@H]1O[C@H](CSCC[C@H]([NH3+])C(=O)[O-])[C@@H](O)[C@H]1O
- Vanillylmandelic acid (MNXM730642; hmdb:HMDB0000291), C9H10O5, charge 0, SMILES COC1=C(O)C=CC([C@H](O)C(=O)O)=C1
- S-adenosyl-L-methionine (MNXM1363767; chebi:59789), C15H23N6O5S, charge 1, SMILES C[S+](CC[C@H]([NH3+])C(=O)[O-])C[C@H]1O[C@@H](N2C=NC3=C2N=CN=C3N)[C@H](O)[C@@H]1O
- (R)-3,4-dihydroxymandelate (MNXM3473; chebi:180944), C8H7O5, charge -1, SMILES O=C([O-])[C@H](O)C1=CC(O)=C(O)C=C1

The same reaction in each source database:
- VMH HMR_6755: S-Adenosyl-L-methionine + 3,4-Dihydroxymandelate => h + S-Adenosyl-L-homocysteine + 3-Methoxy-4-hydroxymandelate
